A drug

[Properties]
- Formula: C24H30ClN7O4S. C7H8O3S. H2O
- Exact mass: 737.2068
- Mol weight: 738.28

[Efficacy]
- Antithrombotic, Factor Xa inhibitor

[Targets]
- F10a

[Pathways of the targets]
- Complement and coagulation cascades (hsa04610)

[Networks]
- Coagulation cascade (nt06514)

[Metabolism]
- Transporter: ABCB1

[Class]
- Blood modifier agent
- DG01950  Antithrombotic agent
- DG01662  Factor Xa inhibitor
- DG03320  Direct oral anticoagulant (DOAC)
- Transporter substrate
- DG01665  ABCB1 substrate

The drug described above: Edoxaban tosilate hydrate (JAN)
KEGG drug D09546
Also called: Edoxaban tosylate monohydrate; Lixiana (TN); Savaysa (TN)

[Classification]
- Anatomical Therapeutic Chemical (ATC) classification > B BLOOD AND BLOOD FORMING ORGANS > B01 ANTITHROMBOTIC AGENTS > B01A ANTITHROMBOTIC AGENTS > B01AF Direct factor Xa inhibitors > B01AF03 Edoxaban
- USP drug classification > Blood Products and Modifiers > Anticoagulants > Factor Xa Inhibitors, Direct > Edoxaban
- Therapeutic category of drugs in Japan > 3  Agents affecting metabolism > 33  Blood and body fluid agents > 333  Anticoagulants > 3339  Others
- Drug groups > Blood modifier agent > DG01950  Antithrombotic agent > DG01662  Factor Xa inhibitor > DG01398  Edoxaban
- Drug groups > Blood modifier agent > DG01950  Antithrombotic agent > DG03320  Direct oral anticoagulant (DOAC) > DG01398  Edoxaban
- Drug groups > Transporter substrate > DG01665  ABCB1 substrate > DG01398  Edoxaban
- Drug classes > Anticoagulant > DG03320  Direct oral anticoagulant (DOAC)
- Target-based classification of drugs > Peptidases and inhibitors > Serine peptidases > Chymotrypsin family > F10a
- New drug approvals in the USA [br08319.html] > New molecular entities and new therapeutic biological products
- New drug approvals in Europe [br08329.html] > European public assessment reports (EPAR) authorised medicine
- New drug approvals in Japan [br08318.html] > Drugs with new active ingredients
- New drug approvals in the USA, Europe and Japan [br08328.html] > Approval dates by FDA, EMA and PMDA
- Drug metabolizing enzymes and transporters [br08309.html] > Drug transporters

[Comment]
- Therapeutic category: 3339
- ATC code: B01AF03
- Chemical structure group: DG01398
- Product (DG01398): D09546<JP/US>

[Cross-references]
- CAS: 1229194-11-9
- PubChem: 96026226
- ChEBI: 85974
- LigandBox: D09546
